A compound

[Properties]
Formula: C12H16N2O5
Exact mass: 268.1059
Mol weight: 268.2658

This compound is Musk ambrette.
KEGG compound C19461

[Cross-references]
CAS: 83-66-9
PubChem: 124490133
ChEBI: 82495
